trans-3-hydroxy-L-proline degradation

Organisms with evidence: Azospirillum brasilense
Source: MetaCyc
The source copy stores no step order; order and directions below are inferred from shared metabolites.

Identifier: PWY-7515
Pathway class: hydroxy-L-proline Degradation
Expected taxonomic range: Bacteria
Key reactions: delta1-pyrroline-2-carboxylate reductase; trans-3-hydroxy-L-proline dehydratase

Reaction steps:
1. trans-3-hydroxy-L-proline => 1-pyrroline-2-carboxylate + H2O + H+ (EC 4.2.1.77; TRANS-L-3-HYDROXYPROLINE-DEHYDRATASE-RXN)
   enzyme: trans-3-hydroxy-L-proline dehydratase [Azospirillum brasilense], encoded by lhpH (V5YXI5)
2. 1-pyrroline-2-carboxylate + NAD(P)H + 2 H+ => L-proline + NAD(P)+ (EC 1.5.1.49, 1.5.1.1; PYRROLINE-2-CARBOXYLATE-REDUCTASE-RXN)
   enzyme: Δ1-pyrroline-2-carboxylate reductase [Azospirillum brasilense], encoded by lhpI (V5YW53)

Genes (2): lhpH, lhpI
